# Gpr6, G protein-coupled receptor 6 (Mus musculus)

Lipid-related gene in the LIPID MAPS Proteome Database (LMP001735). Gene ID 140741. UniProt Q6YNI2.

Synonyms: AI852874; Gm233
Alternate names: G-protein coupled receptor 6; sphingosine 1-phosphate receptor GPR6
Map Location: 10 B2 10 22.08 cM
Disruption Phenotype: Deficient mice show reduced striatal cyclic AMP production and selective alterations in instrumental conditioning. {ECO:0000269 PubMed:17934457}.
Function: Orphan receptor with constitutive G(s) signaling activity that activate cyclic AMP. Promotes neurite outgrowth and blocks myelin inhibition in neurons (By similarity). {ECO:0000250}.
Similarity: Belongs to the G-protein coupled receptor 1 family. {ECO:0000255 PROSITE-ProRule:PRU00521}.
Subcellular Location: Cell membrane {ECO:0000305 PubMed:17284443}; Multi-pass membrane protein {ECO:0000305 PubMed:17284443}. Note=Highly expressed and localized along the cytoplasmic membrane as well as in a perinuclear compartment.
Tissue Specificity: Mainly expressed in the brain. Selectively expressed in striatopallidal neurons in the striatum. {ECO:0000269 PubMed:17284443, ECO:0000269 PubMed:17934457}.
GO function: sphingosine-1-phosphate receptor activity (IDA)
GO process: positive regulation of cytosolic calcium ion concentration (IDA); sphingosine-1-phosphate signaling pathway (IDA)
GO component: integral component of membrane (IEA); plasma membrane (IEA)
Domains: G protein-coupled receptor 3/6/12 orphan; G protein-coupled receptor 6; G protein-coupled receptor, rhodopsin-like; GPCR, rhodopsin-like, 7TM